Organism: Saccharomyces cerevisiae S288C
Source: YMDB

Metabolites
Dihydroxyacetone; Glycerol 3-phosphate; Uridine diphosphate glucose; LPA(16:0/0:0); Glycerol; Dihydroxyacetone phosphate; UDP-D-glucose; propionyl-CoA; D-glyceraldehyde; 3-phospho-D-glyceric acid; lysophosphatidic acid; Propanal; sn-glycerol 3-phosphate; glycerol 1-phosphate; TG(18:0/18:0/18:0); PA(16:0/0:0); PA(16:0/18:1(9Z)); PA(18:1(9Z)/18:1(9Z)); PA(18:1(9Z)/0:0); TG(14:0/18:0/18:1(9Z)); TG(16:0/16:0/16:1(9Z)); TG(16:0/16:0/18:0); TG(16:0/16:1(9Z)/16:1(9Z)); TG(16:0/16:1(9Z)/18:0); TG(16:0/16:1(9Z)/18:1(9Z)); TG(16:0/18:0/18:1(9Z)); TG(16:0/18:1(9Z)/18:1(9Z)); TG(16:0/18:1(9Z)/20:0); TG(16:1(9Z)/16:1(9Z)/18:0); TG(16:1(9Z)/16:1(9Z)/18:1(9Z)); TG(16:1(9Z)/16:1(9Z)/20:0); TG(16:1(9Z)/18:0/18:0); TG(16:1(9Z)/18:0/18:1(9Z)); TG(16:1(9Z)/18:1(9Z)/18:1(9Z)); TG(16:1(9Z)/18:1(9Z)/20:0); TG(18:0/18:0/18:1(9Z)); TG(18:0/18:1(9Z)/18:1(9Z)); 1-propanol; propylene glycol

Pathway: Glycerolipid metabolism